CMP-3-deoxy-D-manno-octulosonate biosynthesis in Syntrophus aciditrophicus (strain SB)

Class: Nucleotide-sugar biosynthesis

Sub-pathway: CMP-3-deoxy-D-manno-octulosonate from 3-deoxy-D-manno-octulosonate and CTP
Step 1 of 1: 3-deoxy-manno-octulosonate cytidylyltransferase, gene kdsB (SYNAS_31640), UniProt Q2LY80, EC 2.7.7.38
  3-deoxy-alpha-D-manno-oct-2-ulosonate + CTP = CMP-3-deoxy-beta-D-manno-octulosonate + diphosphate [RHEA:23448]
  Location: Cytoplasm
  Evidence for the pathway: by sequence model
